Man3-GlcNAc-PP-undecaprenol (cpd31516) in ModelSEED biochemistry

formula C81H133NO27P2, charge -2, mass 1614.88; SMILES CC(=O)N[C@H]1[C@@H](OP(=O)([O-])OP(=O)([O-])OC/C=C(/C)CC/C=C(/C)CC/C=C(/C)CC/C=C(/C)CC/C=C(/C)CC/C=C(/C)CC/C=C(/C)CC/C=C(/C)CC/C=C(\C)CC/C=C(\C)CCC=C(C)C)O[C@H](CO)[C@@H](O)[C@@H]1O[C@H]1O[C@H](CO)[C@@H](O)[C@H](O[C@H]2O[C@H](CO)[C@@H](O)[C@H](O[C@H]3O[C@H](CO)[C@@H](O)[C@H](O)[C@@H]3O)[C@@H]2O)[C@@H]1O; InChIKey JVFOXZWIJXUDDC-AFORAGQFSA-L

Synonyms: alpha-D-Man-(1->3)-alpha-D-Man-(1->3)-alpha-D-Man-(1->3)-alpha-D-GlcNAc-1-diphospho-ditrans,polycis-undecaprenol(2-); alpha-D-Man-(1->3)-alpha-D-Man-(1->3)-alpha-D-Man-(1->3)-alpha-D-GlcNAc-PP-Und; alpha-D-mannopyranosyl-(1->3)-alpha-D-mannopyranosyl-(1->3)-alpha-D-mannopyranosyl-(1->3)-2-acetamido-2-deoxy-1-O-{[({[(2Z,6Z,10Z,14Z,18Z,22Z,26Z,30Z,34E,38E)-3,7,11,15,19,23,27,31,35,39,43-undecamethyltetratetraconta-2,6,10,14,18,22,26,30,34,38,42-undecaen-1-yl]oxy}phosphinato)oxy]phosphinato}-alpha-D-glucopyranose; alpha-D-mannosyl-(1->3)-alpha-D-mannosyl-(1->3)-alpha-D-mannosyl-(1->3)-N-acetyl-alpha-D-glucosaminyl-di-trans,octa-cis-undecaprenyl diphosphate; alpha-D-mannosyl-(1->3)-alpha-D-mannosyl-(1->3)-alpha-D-mannosyl-(1->3)-N-acetyl-alpha-D-glucosaminyl-diphospho-ditrans,octacis-undecaprenol

MetaCyc CPD-20069; ChEBI 137169

Formed in:
- GDP-mannose + Man2-GlcNAc-PP-undecaprenol <=> GDP + H+ + Man3-GlcNAc-PP-undecaprenol (rxn46588)
- 2 GDP-mannose + Man-GlcNAc-PP-undecaprenol <=> 2 GDP + 2 H+ + Man3-GlcNAc-PP-undecaprenol (rxn53473)
Consumed in:
- 4 GDP-mannose + Man3-GlcNAc-PP-undecaprenol <=> 4 GDP + 4 H+ + alpha-D-Man-(1->3)-alpha-D-Man-(1->3)-alpha-D-Man-(1->2)-alpha-D-Man-(1->2)-alpha-D-Man-(1->3)-alpha-D-Man-(1->3)-alpha-Man-(1->3)-alpha-D-GlcNAc-diphospho-ditrans,octacis-undecaprenol (rxn47878)
- 3 GDP-mannose + Man3-GlcNAc-PP-undecaprenol <=> 3 GDP + 3 H+ + beta-D-Man-(1->2)-alpha-D-Man-(1->2)-alpha-D-Man-(1->3)-alpha-D-Man-(1->3)-alpha-D-Man-(1->3)-alpha-D-Man-(1->3)-alphaGlcNAc-PP-Und (rxn59296)
- 5 GDP-mannose + Man3-GlcNAc-PP-undecaprenol <=> 5 GDP + 5 H+ +  (rxn60262)